Osteoporosis and vascular calcification, Bone deterioration
Key event 1151, AOP-Wiki

Level of organisation: Individual
Component: process osteoporosis (MP:0000066), action increased
Component: process vascular calcification (D061205), object vasculature (UBERON:0002049), action increased

Part of:
- Anticoagulant rodenticide inhibition of vitamin K epoxide reductase resulting coagulopathy and hemorrhage (AOP 187, as key event)